Metabolism and epigenetic regulation
NMR and MS-based Stable Isotope-Resolved Metabolomics and Applications in Cancer Metabolism. Andrew N. Lane, et al. Trends Analyt Chem. ;120:115322. PMC7286614, F5

The diagram depicts 13C tracing from 13C6-glucose () or 13C/15N tracing from 13C5,15N2 glutamine () to the synthesis of nucleotides and effectors (dark red text) involved in epigenetic modifications, including αketoglutarate (αKG), 2-hydroxyglutarate (2HG), succinate, and fumarate. IDH1/2 mutants produce the histone demethylation inhibitor 2HG from αKG while inactivating SDH and FH mutations generate high levels of succinate and fumarate, which are inhibitors of αKG-dependent dioxygenases including TET involved in demethylation of methylcytosine in DNA. Green arrows denote anaplerotic inputs into the Krebs cycle mediated by pyruvate carboxylase (PCB) () and glutaminase (GLS) reactions. { } encloses scrambled 13C labeling patterns of succinate, fumarate, malate, and Asp after one turn of the Krebs cycle. ●: 12C; OAA: oxaloacetate; HK: hexokinase; G6PDH: glucose-6-phosphate dehydrogenase; PDH: pyruvate dehydrogenase; IDHm: isocitrate dehydrogenase mutant; PUR: purine synthesis; PYR: pyrimidine synthesis; PPP: pentose phosphate pathway; 1-C: one-carbon pathway; exo: exocyclic.
